iYali: Fatty acid metabolism
Organism: Yarrowia lipolytica
41 reactions and 22 genes.

reaction | equation | compartment | EC | gene rule | PMID
y000381: fatty acid oxidation (C18:2) | octadec-9-ynoyl-CoA + 8 CoA + 8 H2O + 8 NAD + 6 oxygen -> 9 acetyl-CoA + 8 H+ + 6 hydrogen peroxide + 8 NADH | peroxisome | - | YALI0C23859g or YALI0D24750g or YALI0E06567g or YALI0E27654g or YALI0E32835g or (YALI0F10857g and YALI0E18568g and YALI0E15378g and YALI0F22121g) | -
y002140: fatty-acyl-CoA synthase (n-C16:0CoA) | acetyl-CoA + 21 H+ + 7 malonyl-CoA + 14 NADPH -> 7 CO2 + 7 CoA + 7 H2O + 14 NADP(+) + palmitoyl-CoA | cytoplasm | 2.3.1.86 | YALI0B15059g and YALI0B19382g | 22345606
y002141: fatty-acyl-CoA synthase (n-C18:0CoA) | acetyl-CoA + 24 H+ + 8 malonyl-CoA + 16 NADPH -> 8 CO2 + 8 CoA + 8 H2O + 16 NADP(+) + stearoyl-CoA | cytoplasm | 2.3.1.86 | YALI0B15059g and YALI0B19382g | 22345606
y002145: 3-oxoacyl-ACP reductase (3-hydroxybutanoyl-ACP) | H+ + NADPH + acetoacetyl-ACP -> NADP(+) + 3-hydroxybutanoyl-ACP | mitochondrion | 1.1.1.100 | YALI0C19965g or YALI0D05929g or YALI0F29975g | 9388293
y002146: 3-oxoacyl-ACP reductase (3-hydroxyhexanoyl-ACP) | H+ + NADPH + 3-oxo-hexanoyl-ACP -> NADP(+) + 3-hydroxyhexanoyl-ACP | mitochondrion | 1.1.1.100 | YALI0C19965g or YALI0D05929g or YALI0F29975g | 9388293
y002147: 3-oxoacyl-ACP reductase (3-hydroxyoctanoyl-ACP) | H+ + NADPH + 3-oxo-octanoyl-ACP -> NADP(+) + 3-hydroxyoctanoyl-ACP | mitochondrion | 1.1.1.100 | YALI0C19965g or YALI0D05929g or YALI0F29975g | 9388293
y002151: enoyl-ACP reductase (butanoyl-ACP) | H+ + NADPH + trans-but-2-enoyl-ACP -> NADP(+) + butanoyl-ACP | mitochondrion | 1.3.1.104 | YALI0C19624g | 11509667
y002152: enoyl-ACP reductase (hexanoyl-ACP) | H+ + NADPH + trans-hex-2-enoyl-ACP -> NADP(+) + hexanoyl-ACP | mitochondrion | 1.3.1.104 | YALI0C19624g | 11509667
y002153: enoyl-ACP reductase (octanoyl-ACP) | H+ + NADPH + trans-oct-2-enoyl-ACP -> NADP(+) + octanoyl-ACP | mitochondrion | 1.3.1.104 | YALI0C19624g | 11509667
y002154: elongase I (3-oxotetradecanoyl-CoA) | lauroyl-CoA + malonyl-CoA + H+ -> CO2 + CoA + 3-oxotetradecanoyl-CoA | endoplasmic reticulum membrane | 2.3.1.199 | YALI0B20196g | 22345606
y002161: B-ketoacyl-CoA reductase ((S)-3-hydroxytetradecanoyl-CoA) | H+ + 3-oxotetradecanoyl-CoA + NADPH -> NADP(+) + (S)-3-hydroxytetradecanoyl-CoA | endoplasmic reticulum membrane | 1.1.1.330 | YALI0A06787g | 22345606
y002168: B-hydroxyacyl-CoA dehydratase (trans-tetradec-2-enoyl-CoA) | (S)-3-hydroxytetradecanoyl-CoA <-> H2O + trans-tetradec-2-enoyl-CoA | endoplasmic reticulum membrane | 4.2.1.134 | YALI0F11935g | 22345606
y002175: trans-2-enoyl-CoA reductase (n-C14:0CoA) | H+ + NADPH + trans-tetradec-2-enoyl-CoA -> myristoyl-CoA + NADP(+) | endoplasmic reticulum membrane | 1.3.1.93 | YALI0A04983g | 22345606
y002155: elongase I (3-oxopalmitoyl-CoA) | malonyl-CoA + H+ + myristoyl-CoA -> CO2 + CoA + 3-oxopalmitoyl-CoA | endoplasmic reticulum membrane | 2.3.1.199 | YALI0B20196g | 22345606
y002162: B-ketoacyl-CoA reductase ((S)-3-hydroxypalmitoyl-CoA) | H+ + 3-oxopalmitoyl-CoA + NADPH -> NADP(+) + (S)-3-hydroxypalmitoyl-CoA | endoplasmic reticulum membrane | 1.1.1.330 | YALI0A06787g | 22345606
y002169: B-hydroxyacyl-CoA dehydratase (trans-hexadec-2-enoyl-CoA) | (S)-3-hydroxypalmitoyl-CoA <-> H2O + trans-hexadec-2-enoyl-CoA | endoplasmic reticulum membrane | 4.2.1.134 | YALI0F11935g | 22345606
y002176: trans-2-enoyl-CoA reductase (n-C16:0CoA) | H+ + NADPH + trans-hexadec-2-enoyl-CoA -> palmitoyl-CoA + NADP(+) | endoplasmic reticulum membrane | 1.3.1.93 | YALI0A04983g | 22345606
y002156: elongase II (3-oxooctadecanoyl-CoA) | malonyl-CoA + H+ + palmitoyl-CoA -> CO2 + CoA + 3-oxooctadecanoyl-CoA | endoplasmic reticulum membrane | 2.3.1.199 | YALI0B20196g | 22345606
y002163: B-ketoacyl-CoA reductase (3-hydroxyoctadecanoyl-CoA) | H+ + 3-oxooctadecanoyl-CoA + NADPH -> NADP(+) + 3-hydroxyoctadecanoyl-CoA | endoplasmic reticulum membrane | 1.1.1.330 | YALI0A06787g | 22345606
y002170: B-hydroxyacyl-CoA dehydratase (trans-octadec-2-enoyl-CoA) | 3-hydroxyoctadecanoyl-CoA <-> H2O + trans-octadec-2-enoyl-CoA | endoplasmic reticulum membrane | 4.2.1.134 | YALI0F11935g | 22345606
y002177: trans-2-enoyl-CoA reductase (n-C18:0CoA) | H+ + NADPH + trans-octadec-2-enoyl-CoA -> stearoyl-CoA + NADP(+) | endoplasmic reticulum membrane | 1.3.1.93 | YALI0A04983g | 22345606
y002157: elongase II or III (3-oxoicosanoyl-CoA) | malonyl-CoA + H+ + stearoyl-CoA -> CO2 + CoA + 3-oxoicosanoyl-CoA | endoplasmic reticulum membrane | 2.3.1.199 | YALI0B20196g | 22345606
y002164: B-ketoacyl-CoA reductase (3-hydroxyicosanoyl-CoA) | H+ + 3-oxoicosanoyl-CoA + NADPH -> NADP(+) + 3-hydroxyicosanoyl-CoA | endoplasmic reticulum membrane | 1.1.1.330 | YALI0A06787g | 22345606
y002171: B-hydroxyacyl-CoA dehydratase (trans-icos-2-enoyl-CoA) | 3-hydroxyicosanoyl-CoA <-> H2O + trans-icos-2-enoyl-CoA | endoplasmic reticulum membrane | 4.2.1.134 | YALI0F11935g | 22345606
y002178: trans-2-enoyl-CoA reductase (n-C20:0CoA) | H+ + NADPH + trans-icos-2-enoyl-CoA -> icosanoyl-CoA + NADP(+) | endoplasmic reticulum membrane | 1.3.1.93 | YALI0A04983g | 22345606
y002158: elongase II or III (3-oxodocosanoyl-CoA) | malonyl-CoA + H+ + icosanoyl-CoA -> CO2 + CoA + 3-oxodocosanoyl-CoA | endoplasmic reticulum membrane | 2.3.1.199 | YALI0B20196g | 22345606
y002165: B-ketoacyl-CoA reductase (3-hydroxydocosanoyl-CoA) | H+ + 3-oxodocosanoyl-CoA + NADPH -> NADP(+) + 3-hydroxydocosanoyl-CoA | endoplasmic reticulum membrane | 1.1.1.330 | YALI0A06787g | 22345606
y002172: B-hydroxyacyl-CoA dehydratase (trans-docos-2-enoyl-CoA) | 3-hydroxydocosanoyl-CoA <-> H2O + trans-docos-2-enoyl-CoA | endoplasmic reticulum membrane | 4.2.1.134 | YALI0F11935g | 22345606
y002179: trans-2-enoyl-CoA reductase (n-C22:0CoA) | H+ + NADPH + trans-docos-2-enoyl-CoA -> docosanoyl-CoA + NADP(+) | endoplasmic reticulum membrane | 1.3.1.93 | YALI0A04983g | 22345606
y002159: elongase II or III (3-oxotetracosanoyl-CoA) | malonyl-CoA + H+ + docosanoyl-CoA -> CO2 + CoA + 3-oxotetracosanoyl-CoA | endoplasmic reticulum membrane | 2.3.1.199 | YALI0B20196g | 22345606
y002166: B-ketoacyl-CoA reductase (3-hydroxytetracosanoyl-CoA) | H+ + 3-oxotetracosanoyl-CoA + NADPH -> NADP(+) + 3-hydroxytetracosanoyl-CoA | endoplasmic reticulum membrane | 1.1.1.330 | YALI0A06787g | 22345606
y002173: B-hydroxyacyl-CoA dehydratase (trans-tetracos-2-enoyl-CoA) | 3-hydroxytetracosanoyl-CoA <-> H2O + trans-tetracos-2-enoyl-CoA | endoplasmic reticulum membrane | 4.2.1.134 | YALI0F11935g | 22345606
y002180: trans-2-enoyl-CoA reductase (n-C24:0CoA) | H+ + NADPH + trans-tetracos-2-enoyl-CoA -> tetracosanoyl-CoA + NADP(+) | endoplasmic reticulum membrane | 1.3.1.93 | YALI0A04983g | 22345606
y002160: elongase III (3-oxohexacosanoyl-CoA) | malonyl-CoA + H+ + tetracosanoyl-CoA -> CO2 + CoA + 3-oxohexacosanoyl-CoA | endoplasmic reticulum membrane | 2.3.1.199 | YALI0B20196g | 22345606
y002167: B-ketoacyl-CoA reductase ((S)-3-hydroxyhexacosanoyl-CoA) | H+ + 3-oxohexacosanoyl-CoA + NADPH -> NADP(+) + (S)-3-hydroxyhexacosanoyl-CoA | endoplasmic reticulum membrane | 1.1.1.330 | YALI0A06787g | 22345606
y002174: B-hydroxyacyl-CoA dehydratase (trans-hexacos-2-enoyl-CoA) | (S)-3-hydroxyhexacosanoyl-CoA <-> H2O + trans-hexacos-2-enoyl-CoA | endoplasmic reticulum membrane | 4.2.1.134 | YALI0F11935g | 22345606
y002181: trans-2-enoyl-CoA reductase (n-C26:0CoA) | H+ + NADPH + trans-hexacos-2-enoyl-CoA -> NADP(+) + hexacosanoyl-CoA | endoplasmic reticulum membrane | 1.3.1.93 | YALI0A04983g | 22345606
y002183: stearoyl-CoA desaturase (n-C18:0CoA - n-C18:1CoA), ER membrane | H+ + stearoyl-CoA + oxygen + NADH -> 2 H2O + NAD + oleoyl-CoA | endoplasmic reticulum membrane | 1.14.19.1 | YALI0C05951g | 22345606
y002182: palmitoyl-CoA desaturase (n-C16:0CoA - n-C16:1CoA), ER membrane | H+ + palmitoyl-CoA + oxygen + NADH -> 2 H2O + palmitoleoyl-CoA + NAD | endoplasmic reticulum membrane | 1.14.19.1 | YALI0C05951g | 22345606
y200007: fatty-acid--CoA ligase (butyrate) | ATP + CoA + butyrate -> AMP + diphosphate + butanoyl-CoA | peroxisome | 6.2.1.3 | YALI0E16016g | -
y300013: peroxisomal acyl-CoA thioesterase (18:2) | linoleoyl-CoA + H2O -> linoleate + CoA + H+ | peroxisome | 3.1.2.2 | YALI0F14729g | -